a (6E,11E,13S,15R,16R)-3-methylacetyl-5,13,15,16-tetrahydroxy-11-(2-methoxy-2-oxoethylidene)-8,8-dimethyl-9-oxoheptadec-2,6-dienoyl-[BryB polyketide synthase] (cpd48479) in ModelSEED biochemistry

formula C39H62N3O18PR2S, charge 0; SMILES *[NH2+][C@@H](COP(=O)([O-])OCC(C)(C)[C@@H](O)C(=O)NCCC(=O)NCCSC(=O)/C=C(\CC(=O)OC)C[C@H](O)/C=C/C(C)(C)C(=O)C/C(=C/C(=O)OC)C[C@H](O)C[C@@H](O)[C@@H](C)O)C(*)=O

MetaCyc 3-MAc-Heptadec-2-dienoyl-BryB-PKS

Formed in:
- S-Adenosyl-L-methionine + a (6E,11E,13S,15R,16R)-3-acetyl-5,13,15,16-tetrahydroxy-11-(2-methoxy-2-oxoethylidene)-8,8-dimethyl-9-oxoheptadec-2,6-dienoyl-[BryB polyketide synthase] <=> S-Adenosyl-homocysteine + a (6E,11E,13S,15R,16R)-3-methylacetyl-5,13,15,16-tetrahydroxy-11-(2-methoxy-2-oxoethylidene)-8,8-dimethyl-9-oxoheptadec-2,6-dienoyl-[BryB polyketide synthase] (rxn57823)
Consumed in:
- a (6E,11E,13S,15R,16R)-3-methylacetyl-5,13,15,16-tetrahydroxy-11-(2-methoxy-2-oxoethylidene)-8,8-dimethyl-9-oxoheptadec-2,6-dienoyl-[BryB polyketide synthase] <=> a (3E,6E,11E,13S,15R,16R)-5,13,15,16-tetrahydroxy-3,11-di(2-methoxy-2-oxoethylidene)-8,8-dimethyl-9-oxoheptadec-2,6-dienoyl-[BryB polyketide synthase] (rxn58104)